Pathway: coenzyme M biosynthesis
Organism: Methanosarcina acetivorans (strain ATCC 35395 / DSM 2834 / JCM 12185 / C2A)

Class: Cofactor biosynthesis

Member: Cysteate synthase, gene MA_3297, UniProt Q8TKU7, EC 2.5.1.76
  O-phospho-L-serine + sulfite + H(+) = L-cysteate + phosphate [RHEA:26486] PMID:19761441
  Cofactors: pyridoxal 5'-phosphate
  Regulation: Is inhibited by AP3 (DL-2-amino-3-phosphonopropionate) and, to a lesser extent, by L-aspartate or AP4 (DL-2-amino-4-phosphonobutyrate). Is also inhibited by EDTA in vitro.
  Function: Specifically catalyzes the beta-elimination of phosphate from L-phosphoserine and the beta-addition of sulfite to the dehydroalanine intermediate to produce L-cysteate. Does not display threonine synthase activity like the paralog protein ThrC.
  Evidence for the pathway: experimental (PMID:19761441)
Member: Sulfopyruvate decarboxylase, gene comDE (MA_3298), UniProt Q8TKU6, EC 4.1.1.79
  3-sulfopyruvate + H(+) = sulfoacetaldehyde + CO2 [RHEA:20948] PMID:19761441
  Cofactors: thiamine diphosphate
  Function: Involved in the biosynthesis of the coenzyme M (2-mercaptoethanesulfonic acid). Catalyzes the decarboxylation of sulfopyruvate to sulfoacetaldehyde. Is not able to decarboxylate the analogous compounds 2-oxoglutarate or 2-oxosuberate.
  Evidence for the pathway: curator inference
